Automatic matches of the figure's words to Homo sapiens gene names (unchecked): MIR377, MAP3K7, IKBKB, CHUK, IKBKG, NFKB1

Caption: A model of the effect of miR-377 on the NF-kB signaling pathway. A schematic model of the potential effect of miR-377 on the NF-kB signaling pathway in melanoma cells. Silencing of miR-377 upregulates MAP3K7. MAP3K7 phosphorylates and activates the IKK complex, leading to the phosphorylation, ubiquitination and degradation of NFKB1A. This frees NF-κB, which is then activated, trans-located to the nucleus and activates transcription of multiple genes.
Paper: MiR-377 targets E2F3 and alters the NF-kB signaling pathway through MAP3K7 in malignant melanoma. Liron Zehavi, et al. Mol Cancer. 2015;14:68. PMC4392476, F9
Pathway figure: A model of the effect of miR-377 on the NF-kB signaling pathway
